Transcription factor: MCM5 (minichromosome maintenance complex component 5)
Species: Homo sapiens
Database: TRRUST v2
Content: regulatory links found by sentence-based text mining and checked by hand

Targets, direction not stated (1):
- STAT1 (signal transducer and activator of transcription 1): PMID 11248027
